# Avermectin A1b monosaccharide + dTDP-L-oleandrose <=> Avermectin A1b + dTDP
KEGG reaction R06499

## Equation
Avermectin A1b monosaccharide + dTDP-L-oleandrose <=> Avermectin A1b + dTDP

## Compounds
* dTDP (C00363, C10H16N2O11P2)
* dTDP-L-oleandrose (C11921, C17H28N2O14P2)
* Avermectin A1b monosaccharide (C11966, C41H60O11)
* Avermectin A1b (C11968, C48H72O14)

## Substrate-product pairs
* dTDP / dTDP-L-oleandrose (RC00005)
* Avermectin A1b monosaccharide / Avermectin A1b (RC00049)

## Pathways
* Biosynthesis of 12-, 14- and 16-membered macrolides (map00522)
* Metabolic pathways (map01100)
* Biosynthesis of secondary metabolites (map01110)

## Modules
* Avermectin biosynthesis, 2-methylbutanoyl-CoA/isobutyryl-CoA => 6,8a-Seco-6,8a-deoxy-5-oxoavermectin 1a/1b aglycone => avermectin A1a/B1a/A1b/B1b (M00777)

## Enzymes
* (EC 2.4.1.-)

## Orthologs
* dTDP-L-oleandrosyltransferase (aveBI, K14375)

## Comment
* glycosyl transferase,AveB1
